Organism: Geobacillus sp. (strain WCH70)

Sub-pathway: dimethylallyl diphosphate from (2E)-4-hydroxy-3-methylbutenyl diphosphate
Step 1 of 1: 4-hydroxy-3-methylbut-2-enyl diphosphate reductase, gene ispH (GWCH70_2409), UniProt C5D4R3, EC 1.17.7.4
  isopentenyl diphosphate + 2 oxidized [2Fe-2S]-[ferredoxin] + H2O = (2E)-4-hydroxy-3-methylbut-2-enyl diphosphate + 2 reduced [2Fe-2S]-[ferredoxin] + 2 H(+) [RHEA:24488]
  dimethylallyl diphosphate + 2 oxidized [2Fe-2S]-[ferredoxin] + H2O = (2E)-4-hydroxy-3-methylbut-2-enyl diphosphate + 2 reduced [2Fe-2S]-[ferredoxin] + 2 H(+) [RHEA:24825]
  Cofactors: [4Fe-4S] cluster
  Function: Catalyzes the conversion of 1-hydroxy-2-methyl-2-(E)-butenyl 4-diphosphate (HMBPP) into a mixture of isopentenyl diphosphate (IPP) and dimethylallyl diphosphate (DMAPP). Acts in the terminal step of the DOXP/MEP pathway for isoprenoid precursor biosynthesis.
  Evidence for the pathway: by sequence model

Pathway: dimethylallyl diphosphate biosynthesis (isoprenoid biosynthesis) in Geobacillus sp. (strain WCH70).
